Curated chemical-gene interactions, Comparative Toxicogenomics Database
Organism: Magallana gigas

The compound results in decreased activity of protein:
- ACHE (PMID 19449386)

Compound: oxamyl (MeSH C011960)
